Spathelia bischromene
KEGG compound C09048
Also called: 2,2,6,6,10-Pentamethyl-2H,6H,12H-benzo[1,2-b:3,4-b':5,6-b'']tripyran-12-one

[Properties]
Formula: C20H20O4
Exact mass: 324.1362
Mol weight: 324.37

[Classification]
Lipids > PK  Polyketides > PK13 Aromatic polyketides > PK1311 Benzopyranoids
Phytochemical compounds > Polyketides > Pyrones > Chromones

[Cross-references]
CAS: 34411-93-3
PubChem: 11240
ChEBI: 9213
KNApSAcK: C00002446
NIKKAJI: J18.497G
